Organism: Homo sapiens
Source: UniProt keyword, keyword

Members (20325):
1. PTOV1, PTP4A1, PTP4A2, PTP4A3, PTPA, PTPDC1, PTPMT1, PTPN1, PTPN11, PTPN12, PTPN13, PTPN14, PTPN18, PTPN2, PTPN20, PTPN21, PTPN22, PTPN23, PTPN3, PTPN4, PTPN5, PTPN6, PTPN7, PTPN9, PTPRA, PTPRB, PTPRC, PTPRCAP, PTPRD, PTPRE, PTPRF, PTPRG, PTPRH, PTPRJ, PTPRK, PTPRM, PTPRN, PTPRN2, PTPRO, PTPRQ, PTPRR, PTPRS, PTPRT, PTPRU, PTPRZ1, PTRH1, PTRH2, PTRHD1, PTS, PTTG1
2. PTTG1IP, PTTG1IP2, PTTG2, PTTG3P, PTX3, PTX4, PUDP, PUF60, PUM1, PUM2, PUM3, PURA, PURB, PURG, PUS1, PUS10, PUS3, PUS7, PUS7L, PUSL1, PVALB, PVALEF, PVR, PVRIG, PWP1, PWP2, PWWP2A, PWWP2B, PWWP3A, PWWP3B, PWWP4, PXDC1, PXDN, PXDNL, PXK, PXMP2, PXMP4, PXN, PXT1, PXYLP1, PYCARD, PYCARD-AS1, PYCR1, PYCR2, PYCR3, PYDC1, PYDC2, PYDC5, PYGB, PYGL
3. PYGM, PYGO1, PYGO2, PYHIN1, PYM1, PYROXD1, PYROXD2, PYURF, PYY, PYY2, PYY3, PZP, Q0P140, Q0VFX4, Q1T7F1, Q3C1V9, Q499Y3, Q56UQ5, Q5BKY6, Q5PR19, Q5VSD8, Q5W150, Q6AWC8, Q6P435, Q6Q795, Q6UWF5, Q6UXP9, Q6UXQ8, Q6UXR6, Q6UXR8, Q6UXU0, Q6UXV3, Q6UY13, Q6XCG6, Q6ZN92, Q6ZPA2, Q6ZQT0, Q6ZQT7, Q6ZQY7, Q6ZR03, Q6ZR54, Q6ZRG5, Q6ZRM9, Q6ZRN7, Q6ZRP5, Q6ZRU5, Q6ZRX8, Q6ZS46, Q6ZS49, Q6ZS52
4. Q6ZS92, Q6ZSA8, Q6ZSN1, Q6ZSR3, Q6ZSR6, Q6ZSR9, Q6ZSV7, Q6ZTC4, Q6ZTI0, Q6ZTK2, Q6ZUG5, Q6ZUT4, Q6ZVH6, Q6ZVL8, Q6ZVQ6, Q6ZVU0, Q6ZWC4, Q71RG6, Q86TA4, Q8IYB0, Q8IZM0, Q8N1X5, Q8N1Y9, Q8N2B8, Q8N377, Q8N3U1, Q8N6K4, Q8N7P7, Q8N814, Q8N8P6, Q8N976, Q8N9G6, Q8N9L7, Q8N9P0, Q8N9W7, Q8NA96, Q8NAQ8, Q8NBF4, Q8NFD4, Q8TAT8, Q8TCH9, Q8WZ26, Q96IR3, Q96M66, Q96M85, Q96MF0, Q96MT0, Q96NJ1, Q9BRP9, Q9BTK2
5. Q9BZS9, Q9H354, Q9H379, Q9H521, Q9H8V8, Q9HAA7, Q9N2J8, Q9N2K0, Q9P1C3, Q9P1D8, Q9UF83, Q9UFV3, Q9UHT4, Q9UHU1, Q9UI25, Q9UI54, Q9UI72, Q9Y3F1, QARS1, QDPR, QKI, QNG1, QPCT, QPCTL, QPRT, QRFP, QRFPR, QRICH1, QRICH2, QRSL1, QSER1, QSOX1, QSOX2, QTRT1, QTRT2, R3HCC1, R3HCC1L, R3HDM1, R3HDM2, R3HDM4, R3HDML, RAB10, RAB11A, RAB11B, RAB11FIP1, RAB11FIP2, RAB11FIP3, RAB11FIP4, RAB11FIP5, RAB12
6. RAB13, RAB14, RAB15, RAB17, RAB18, RAB19, RAB1A, RAB1B, RAB1C, RAB20, RAB21, RAB22A, RAB23, RAB24, RAB25, RAB26, RAB27A, RAB27B, RAB28, RAB29, RAB2A, RAB2B, RAB30, RAB31, RAB32, RAB33A, RAB33B, RAB34, RAB35, RAB36, RAB37, RAB38, RAB39A, RAB39B, RAB3A, RAB3B, RAB3C, RAB3D, RAB3GAP1, RAB3GAP2, RAB3IL1, RAB3IP, RAB40A, RAB40AL, RAB40B, RAB40C, RAB41, RAB42, RAB43, RAB44
7. RAB4A, RAB4B, RAB5A, RAB5B, RAB5C, RAB5IF, RAB6A, RAB6B, RAB6C, RAB6D, RAB7A, RAB7B, RAB8A, RAB8B, RAB9A, RAB9B, RABAC1, RABEP1, RABEP2, RABEPK, RABGAP1, RABGAP1L, RABGEF1, RABGGTA, RABGGTB, RABIF, RABL2A, RABL2B, RABL3, RABL6, RAC1, RAC2, RAC3, RACGAP1, RACK1, RAD1, RAD17, RAD18, RAD21, RAD21L1, RAD23A, RAD23B, RAD50, RAD51, RAD51AP1, RAD51AP2, RAD51B, RAD51C, RAD51D, RAD52
8. RAD54B, RAD54L, RAD54L2, RAD9A, RAD9B, RADIL, RADX, RAE1, RAET1E, RAET1G, RAET1L, RAF1, RAG1, RAG2, RAI1, RAI14, RAI2, RALA, RALB, RALBP1, RALGAPA1, RALGAPA2, RALGAPB, RALGDS, RALGPS1, RALGPS2, RALY, RALYL, RAMAC, RAMACL, RAMP1, RAMP2, RAMP3, RAN, RANBP1, RANBP10, RANBP17, RANBP2, RANBP3, RANBP3L, RANBP6, RANBP9, RANGAP1, RANGRF, RAP1A, RAP1B, RAP1BL, RAP1GAP, RAP1GAP2, RAP1GDS1
9. RAP2A, RAP2B, RAP2C, RAPGEF1, RAPGEF2, RAPGEF3, RAPGEF4, RAPGEF5, RAPGEF6, RAPGEFL1, RAPH1, RAPSN, RARA, RARB, RARG, RARRES1, RARRES2, RARS1, RARS2, RASA1, RASA2, RASA3, RASA4, RASA4B, RASAL1, RASAL2, RASAL3, RASD1, RASD2, RASEF, RASGEF1A, RASGEF1B, RASGEF1C, RASGRF1, RASGRF2, RASGRP1, RASGRP2, RASGRP3, RASGRP4, RASIP1, RASL10A, RASL10B, RASL11A, RASL11B, RASL12, RASSF1, RASSF10, RASSF2, RASSF3, RASSF4
10. RASSF5, RASSF6, RASSF7, RASSF8, RASSF9, RAVER1, RAVER2, RAX, RAX2, RB1, RB1CC1, RBAK, RBAKDN, RBBP4, RBBP5, RBBP6, RBBP7, RBBP8, RBBP8NL, RBBP9, RBCK1, RBFA, RBFOX1, RBFOX2, RBFOX3, RBIS, RBKS, RBL1, RBL2, RBM10, RBM11, RBM12, RBM12B, RBM12B-AS1, RBM14, RBM15, RBM15B, RBM17, RBM18, RBM19, RBM20, RBM22, RBM23, RBM24, RBM25, RBM26, RBM27, RBM28, RBM3, RBM33
11. RBM34, RBM38, RBM39, RBM4, RBM41, RBM42, RBM43, RBM44, RBM45, RBM46, RBM47, RBM48, RBM4B, RBM5, RBM6, RBM7, RBM8A, RBMS1, RBMS2, RBMS3, RBMX, RBMX2, RBMXL1, RBMXL2, RBMXL3, RBMY1A1, RBMY1B, RBMY1C, RBMY1D, RBMY1E, RBMY1F, RBP1, RBP2, RBP3, RBP4, RBP5, RBP7, RBPJ, RBPJL, RBPMS, RBPMS2, RBSN, RBX1, RC3H1, RC3H2, RCAN1, RCAN2, RCAN3, RCBTB1, RCBTB2
12. RCC1, RCC1L, RCC2, RCCD1, RCE1, RCHY1, RCL1, RCN1, RCN2, RCN3, RCOR1, RCOR2, RCOR3, RCSD1, RCVRN, RD3, RD3L, RDH10, RDH11, RDH12, RDH13, RDH14, RDH16, RDH5, RDH8, RDM1, RDUR, RDX, REC114, REC8, RECK, RECQL, RECQL4, RECQL5, REDIC1, REELD1, REEP1, REEP2, REEP3, REEP4, REEP5, REEP6, REG1A, REG1B, REG3A, REG3G, REG4, REL, RELA, RELB
13. RELCH, RELL1, RELL2, RELN, RELT, REM1, REM2, REN, RENBP, REP15, REPIN1, REPS1, REPS2, RER1, RERE, RERG, RERGL, RESF1, RESP18, REST, RET, RETN, RETNLB, RETREG1, RETREG2, RETREG3, RETSAT, REV1, REV3L, REX1BD, REXO1, REXO1L1P, REXO2, REXO4, REXO5, RFC1, RFC2, RFC3, RFC4, RFC5, RFESD, RFFL, RFK, RFLNA, RFLNB, RFNG, RFPL1, RFPL2, RFPL3, RFPL3S
14. RFPL4A, RFPL4AL1, RFPL4B, RFT1, RFTN1, RFTN2, RFWD3, RFX1, RFX2, RFX3, RFX4, RFX5, RFX6, RFX7, RFX8, RFXANK, RFXAP, RGCC, RGL1, RGL2, RGL3, RGL4, RGMA, RGMB, RGN, RGP1, RGPD1, RGPD2, RGPD3, RGPD4, RGPD6, RGPD8, RGR, RGS1, RGS10, RGS11, RGS12, RGS13, RGS14, RGS16, RGS17, RGS18, RGS19, RGS2, RGS20, RGS21, RGS22, RGS3, RGS4, RGS5
15. RGS6, RGS7, RGS7BP, RGS8, RGS9, RGS9BP, RGSL1, RHAG, RHBDD1, RHBDD2, RHBDD3, RHBDF1, RHBDF2, RHBDL1, RHBDL2, RHBDL3, RHBG, RHCE, RHCG, RHD, RHEB, RHEBL1, RHEX, RHNO1, RHO, RHOA, RHOB, RHOBTB1, RHOBTB2, RHOBTB3, RHOC, RHOD, RHOF, RHOG, RHOH, RHOJ, RHOQ, RHOT1, RHOT2, RHOU, RHOV, RHOXF1, RHOXF2, RHOXF2B, RHPN1, RHPN1-AS1, RHPN2, RHPN2P1, RIBC1, RIBC2
16. RIC1, RIC3, RIC8A, RIC8B, RICTOR, RIDA, RIF1, RIG, RIGI, RIIAD1, RILP, RILPL1, RILPL2, RIMBP2, RIMBP3, RIMBP3B, RIMBP3C, RIMKLA, RIMKLB, RIMOC1, RIMS1, RIMS2, RIMS3, RIMS4, RIN1, RIN2, RIN3, RING1, RINL, RINT1, RIOK1, RIOK2, RIOK3, RIOX1, RIOX2, RIPK1, RIPK2, RIPK3, RIPK4, RIPOR1, RIPOR2, RIPOR3, RIPPLY1, RIPPLY2, RIPPLY3, RIT1, RIT2, RITA1, RLBP1, RLF
17. RLIG1, RLIM, RLN1, RLN2, RLN3, RMC1, RMDN1, RMDN2, RMDN3, RMI1, RMI2, RMND1, RMND5A, RMND5B, RNASE1, RNASE10, RNASE11, RNASE12, RNASE13, RNASE2, RNASE3, RNASE4, RNASE6, RNASE7, RNASE8, RNASE9, RNASEH1, RNASEH2A, RNASEH2B, RNASEH2C, RNASEK, RNASEL, RNASET2, RND1, RND2, RND3, RNF10, RNF103, RNF11, RNF111, RNF112, RNF113A, RNF113B, RNF114, RNF115, RNF121, RNF122, RNF123, RNF125, RNF126
18. RNF128, RNF13, RNF130, RNF133, RNF135, RNF138, RNF139, RNF14, RNF141, RNF144A, RNF144B, RNF145, RNF146, RNF148, RNF149, RNF150, RNF151, RNF152, RNF157, RNF166, RNF167, RNF168, RNF169, RNF17, RNF170, RNF175, RNF180, RNF181, RNF182, RNF183, RNF185, RNF186, RNF187, RNF19A, RNF19B, RNF2, RNF20, RNF207, RNF208, RNF212, RNF212B, RNF213, RNF214, RNF215, RNF216, RNF216P1, RNF217, RNF220, RNF222, RNF223
19. RNF224, RNF225, RNF227, RNF228, RNF24, RNF25, RNF26, RNF31, RNF32, RNF32-DT, RNF34, RNF38, RNF39, RNF4, RNF40, RNF41, RNF43, RNF44, RNF5, RNF6, RNF7, RNF8, RNFT1, RNFT2, RNGTT, RNH1, RNLS, RNMT, RNPC3, RNPEP, RNPEPL1, RNPS1, RO60, ROBO1, ROBO2, ROBO3, ROBO4, ROCK1, ROCK2, ROGDI, ROM1, ROMO1, ROPN1, ROPN1B, ROPN1L, ROR1, ROR2, RORA, RORB, RORC
20. ROS1, RP1, RP1L1, RP2, RP9, RPA1, RPA2, RPA3, RPA4, RPAIN, RPAP1, RPAP2, RPAP3, RPE, RPE65, RPEL1, RPF1, RPF2, RPGR, RPGRIP1, RPGRIP1L, RPH3A, RPH3AL, RPIA, RPL10, RPL10A, RPL10L, RPL11, RPL12, RPL13, RPL13A, RPL13AP3, RPL14, RPL15, RPL17, RPL18, RPL18A, RPL19, RPL21, RPL22, RPL22L1, RPL23, RPL23A, RPL24, RPL26, RPL26L1, RPL27, RPL27A, RPL28, RPL29
21. RPL3, RPL30, RPL31, RPL32, RPL34, RPL35, RPL35A, RPL36, RPL36A, RPL36AL, RPL37, RPL37A, RPL37AP8, RPL38, RPL39, RPL39L, RPL39P5, RPL3L, RPL4, RPL41, RPL5, RPL6, RPL7, RPL7A, RPL7L1, RPL8, RPL9P8, RPLP0, RPLP0P6, RPLP1, RPLP2, RPN1, RPN2, RPP14, RPP21, RPP25, RPP25L, RPP30, RPP38, RPP38-DT, RPP40, RPRD1A, RPRD1B, RPRD2, RPRM, RPRML, RPS10, RPS10P5, RPS11, RPS12
22. RPS13, RPS14, RPS15, RPS15A, RPS16, RPS17, RPS18, RPS19, RPS19BP1, RPS2, RPS20, RPS21, RPS23, RPS24, RPS25, RPS26, RPS26P11, RPS27, RPS27A, RPS27L, RPS28, RPS29, RPS3, RPS3A, RPS4X, RPS4Y1, RPS4Y2, RPS5, RPS6, RPS6KA1, RPS6KA2, RPS6KA3, RPS6KA4, RPS6KA5, RPS6KA6, RPS6KB1, RPS6KB2, RPS6KC1, RPS6KL1, RPS7, RPS8, RPS9, RPSA, RPSA2, RPTN, RPTOR, RPUSD1, RPUSD2, RPUSD3, RPUSD4
23. RRAD, RRAGA, RRAGB, RRAGC, RRAGD, RRAS, RRAS2, RRBP1, RREB1, RRH, RRM1, RRM2, RRM2B, RRN3, RRN3P1, RRN3P2, RRP1, RRP12, RRP15, RRP1B, RRP36, RRP7A, RRP7BP, RRP8, RRP9, RRS1, RS1, RSAD1, RSAD2, RSBN1, RSBN1L, RSC1A1, RSF1, RSKR, RSL1D1, RSL24D1, RSPH1, RSPH10B, RSPH10B2, RSPH14, RSPH3, RSPH4A, RSPH6A, RSPH9, RSPO1, RSPO2, RSPO3, RSPO4, RSPRY1, RSRC1
24. RSRC2, RSRP1, RSU1, RTBDN, RTCA, RTCB, RTEL1, RTF1, RTF2, RTKN, RTKN2, RTL1, RTL10, RTL3, RTL4, RTL5, RTL6, RTL8A, RTL8B, RTL8C, RTL9, RTN1, RTN2, RTN3, RTN4, RTN4IP1, RTN4R, RTN4RL1, RTN4RL2, RTP1, RTP2, RTP3, RTP4, RTP5, RTRAF, RTTN, RUBCN, RUBCNL, RUFY1, RUFY2, RUFY3, RUFY4, RUNDC1, RUNDC3A, RUNDC3B, RUNX1, RUNX1T1, RUNX2, RUNX3, RUSC1
25. RUSC1-AS1, RUSC2, RUSF1, RUVBL1, RUVBL2, RWDD1, RWDD2A, RWDD2B, RWDD3, RWDD4, RXFP1, RXFP2, RXFP3, RXFP4, RXRA, RXRB, RXRG, RXYLT1, RYBP, RYK, RYR1, RYR2, RYR3, S100A1, S100A10, S100A11, S100A12, S100A13, S100A14, S100A16, S100A2, S100A3, S100A4, S100A5, S100A6, S100A7, S100A7A, S100A7L2, S100A8, S100A9, S100B, S100G, S100P, S100PBP, S100Z, S1PR1, S1PR2, S1PR3, S1PR4, S1PR5
26. SAA1, SAA2, SAA4, SAAL1, SAC3D1, SACM1L, SACS, SAE1, SAFB, SAFB2, SAG, SAGE1, SAGE2P, SALL1, SALL2, SALL3, SALL4, SAMD1, SAMD10, SAMD11, SAMD12, SAMD13, SAMD14, SAMD15, SAMD3, SAMD4A, SAMD4B, SAMD5, SAMD7, SAMD8, SAMD9, SAMD9L, SAMHD1, SAMM50, SAMSN1, SAMTOR, SANBR, SAP130, SAP18, SAP25, SAP30, SAP30BP, SAP30L, SAPCD1, SAPCD2, SAR1A, SAR1B, SARAF, SARDH, SARG
27. SARM1, SARNP, SARS1, SARS2, SART1, SART3, SASH1, SASH3, SASS6, SAT1, SAT2, SATB1, SATB2, SATL1, SAV1, SAXO1, SAXO2, SAXO3, SAXO4, SAXO5, SAYSD1, SBDS, SBF1, SBF2, SBK1, SBK2, SBK3, SBNO1, SBNO2, SBSN, SBSPON, SC5D, SCAF1, SCAF11, SCAF4, SCAF8, SCAI, SCAMP1, SCAMP2, SCAMP3, SCAMP4, SCAMP5, SCAND1, SCAND2P, SCAND3, SCAP, SCAPER, SCARA3, SCARA5, SCARB1
28. SCARB2, SCARF1, SCARF2, SCART1, SCCPDH, SCD, SCD5, SCEL, SCFD1, SCFD2, SCG2, SCG3, SCG5, SCGB1A1, SCGB1C1, SCGB1C2, SCGB1D1, SCGB1D2, SCGB1D4, SCGB2A1, SCGB2A2, SCGB2B2, SCGB3A1, SCGB3A2, SCGN, SCHIP1, SCIMP, SCIN, SCLT1, SCLY, SCMH1, SCML1, SCML2, SCML4, SCN10A, SCN11A, SCN1A, SCN1B, SCN2A, SCN2B, SCN3A, SCN3B, SCN4A, SCN4B, SCN5A, SCN7A, SCN8A, SCN9A, SCNM1, SCNN1A
29. SCNN1B, SCNN1D, SCNN1G, SCO1, SCO2, SCOC, SCP2, SCP2D1, SCP2D1-AS1, SCPEP1, SCPPPQ1, SCRG1, SCRIB, SCRN1, SCRN2, SCRN3, SCRT1, SCRT2, SCT, SCTR, SCUBE1, SCUBE2, SCUBE3, SCX, SCYGR1, SCYGR10, SCYGR2, SCYGR3, SCYGR4, SCYGR5, SCYGR6, SCYGR7, SCYGR8, SCYGR9, SCYL1, SCYL2, SCYL3, SDAD1, SDC1, SDC2, SDC3, SDC4, SDCBP, SDCBP2, SDCCAG8, SDE2, SDF2, SDF2L1, SDF4, SDHA
30. SDHAF1, SDHAF2, SDHAF3, SDHAF4, SDHB, SDHC, SDHD, SDIM1, SDK1, SDK2, SDR16C5, SDR39U1, SDR42E1, SDR42E2, SDR9C7, SDS, SDSL, SEBOX, SEC11A, SEC11B, SEC11C, SEC13, SEC14L1, SEC14L2, SEC14L3, SEC14L4, SEC14L5, SEC14L6, SEC16A, SEC16B, SEC22A, SEC22B, SEC22C, SEC23A, SEC23B, SEC23IP, SEC24A, SEC24B, SEC24C, SEC24D, SEC31A, SEC31B, SEC61A1, SEC61A2, SEC61B, SEC61G, SEC62, SEC63, SECISBP2, SECISBP2L
31. SECTM1, SEH1L, SEL1L, SEL1L2, SEL1L3, SELE, SELENBP1, SELENOF, SELENOH, SELENOI, SELENOK, SELENOM, SELENON, SELENOO, SELENOP, SELENOS, SELENOT, SELENOV, SELENOW, SELL, SELP, SELPLG, SEM1, SEMA3A, SEMA3B, SEMA3C, SEMA3D, SEMA3E, SEMA3F, SEMA3G, SEMA4A, SEMA4B, SEMA4C, SEMA4D, SEMA4F, SEMA4G, SEMA5A, SEMA5B, SEMA6A, SEMA6B, SEMA6C, SEMA6D, SEMA7A, SEMG1, SEMG2, SENP1, SENP2, SENP3, SENP5, SENP6
32. SENP7, SENP8, SEPHS1, SEPHS2, SEPSECS, SEPTIN1, SEPTIN10, SEPTIN11, SEPTIN12, SEPTIN14, SEPTIN14P20, SEPTIN2, SEPTIN3, SEPTIN4, SEPTIN5, SEPTIN6, SEPTIN7, SEPTIN8, SEPTIN9, SERAC1, SERBP1, SERF1A, SERF2, SERGEF, SERHL, SERHL2, SERINC1, SERINC2, SERINC3, SERINC4, SERINC5, SERP1, SERP2, SERPINA1, SERPINA10, SERPINA11, SERPINA12, SERPINA13P, SERPINA2, SERPINA3, SERPINA4, SERPINA5, SERPINA6, SERPINA7, SERPINA9, SERPINB1, SERPINB10, SERPINB11, SERPINB12, SERPINB13
33. SERPINB2, SERPINB3, SERPINB4, SERPINB5, SERPINB6, SERPINB7, SERPINB8, SERPINB9, SERPINC1, SERPIND1, SERPINE1, SERPINE2, SERPINE3, SERPINF1, SERPINF2, SERPING1, SERPINH1, SERPINI1, SERPINI2, SERTAD1, SERTAD2, SERTAD3, SERTAD4, SERTAD4-AS1, SERTM1, SERTM2, SESN1, SESN2, SESN3, SESTD1, SET, SETBP1, SETD1A, SETD1B, SETD2, SETD3, SETD4, SETD5, SETD6, SETD7, SETD9, SETDB1, SETDB2, SETMAR, SETSIP, SETX, SEZ6, SEZ6L, SEZ6L2, SF1
34. SF3A1, SF3A2, SF3A3, SF3B1, SF3B2, SF3B3, SF3B4, SF3B5, SF3B6, SFI1, SFMBT1, SFMBT2, SFN, SFPQ, SFR1, SFRP1, SFRP2, SFRP4, SFRP5, SFSWAP, SFT2D1, SFT2D2, SFT2D3, SFTA2, SFTA3, SFTPA1, SFTPA2, SFTPB, SFTPC, SFTPD, SFXN1, SFXN2, SFXN3, SFXN4, SFXN5, SGCA, SGCB, SGCD, SGCE, SGCG, SGCZ, SGF29, SGIP1, SGK1, SGK2, SGK3, SGMS1, SGMS2, SGO1, SGO2
35. SGPL1, SGPP1, SGPP2, SGSH, SGSM1, SGSM2, SGSM3, SGTA, SGTB, SH2B1, SH2B2, SH2B3, SH2D1A, SH2D1B, SH2D2A, SH2D3A, SH2D3C, SH2D4A, SH2D4B, SH2D5, SH2D6, SH2D7, SH3BGR, SH3BGRL, SH3BGRL2, SH3BGRL3, SH3BP1, SH3BP2, SH3BP4, SH3BP5, SH3BP5L, SH3D19, SH3D21, SH3GL1, SH3GL2, SH3GL3, SH3GLB1, SH3GLB2, SH3KBP1, SH3PXD2A, SH3PXD2B, SH3RF1, SH3RF2, SH3RF3, SH3TC1, SH3TC2, SH3YL1, SHANK1, SHANK2, SHANK2-AS3
36. SHANK3, SHARPIN, SHB, SHBG, SHC1, SHC2, SHC3, SHC4, SHCBP1, SHCBP1L, SHD, SHE, SHF, SHFL, SHH, SHISA2, SHISA3, SHISA4, SHISA5, SHISA6, SHISA7, SHISA8, SHISA9, SHISAL1, SHISAL2A, SHISAL2B, SHKBP1, SHLD1, SHLD2, SHLD3, SHMT1, SHMT2, SHOC1, SHOC2, SHOX, SHOX2, SHPK, SHPRH, SHQ1, SHROOM1, SHROOM2, SHROOM3, SHROOM4, SHTN1, SI, SIAE, SIAH1, SIAH2, SIAH3, SIDT1
37. SIDT2, SIGIRR, SIGLEC1, SIGLEC10, SIGLEC11, SIGLEC12, SIGLEC14, SIGLEC15, SIGLEC16, SIGLEC5, SIGLEC6, SIGLEC7, SIGLEC8, SIGLEC9, SIGLECL1, SIGMAR1, SIK1, SIK2, SIK3, SIKE1, SIL1, SIM1, SIM2, SIMC1, SIN3A, SIN3B, SINHCAF, SIPA1, SIPA1L1, SIPA1L2, SIPA1L3, SIRPA, SIRPB1, SIRPB2, SIRPD, SIRPG, SIRT1, SIRT2, SIRT3, SIRT4, SIRT5, SIRT6, SIRT7, SIT1, SIVA1, SIX1, SIX2, SIX3, SIX4, SIX5
38. SIX6, SIX6OS1, SKA1, SKA2, SKA3, SKAP1, SKAP2, SKI, SKIC2, SKIC3, SKIC8, SKIDA1, SKIL, SKOR1, SKOR2, SKP1, SKP2, SLA, SLA2, SLAIN1, SLAIN2, SLAMF1, SLAMF6, SLAMF7, SLAMF8, SLAMF9, SLBP, SLC10A1, SLC10A2, SLC10A3, SLC10A4, SLC10A5, SLC10A6, SLC10A7, SLC11A1, SLC11A2, SLC12A1, SLC12A2, SLC12A3, SLC12A4, SLC12A5, SLC12A6, SLC12A7, SLC12A8, SLC12A9, SLC13A1, SLC13A2, SLC13A3, SLC13A4, SLC13A5
39. SLC14A1, SLC14A2, SLC15A1, SLC15A2, SLC15A3, SLC15A4, SLC15A5, SLC16A1, SLC16A10, SLC16A11, SLC16A12, SLC16A13, SLC16A14, SLC16A2, SLC16A3, SLC16A4, SLC16A5, SLC16A6, SLC16A7, SLC16A8, SLC16A9, SLC17A1, SLC17A2, SLC17A3, SLC17A4, SLC17A5, SLC17A6, SLC17A7, SLC17A8, SLC17A9, SLC18A1, SLC18A2, SLC18A3, SLC18B1, SLC19A1, SLC19A2, SLC19A3, SLC19A4P, SLC1A1, SLC1A2, SLC1A3, SLC1A4, SLC1A5, SLC1A6, SLC1A7, SLC20A1, SLC20A2, SLC22A1, SLC22A10, SLC22A11
40. SLC22A12, SLC22A13, SLC22A14, SLC22A15, SLC22A16, SLC22A17, SLC22A2, SLC22A20P, SLC22A23, SLC22A24, SLC22A25, SLC22A3, SLC22A31, SLC22A4, SLC22A5, SLC22A6, SLC22A7, SLC22A8, SLC22A9, SLC23A1, SLC23A2, SLC23A3, SLC24A1, SLC24A2, SLC24A3, SLC24A4, SLC24A5, SLC25A1, SLC25A10, SLC25A11, SLC25A12, SLC25A13, SLC25A14, SLC25A15, SLC25A16, SLC25A17, SLC25A18, SLC25A19, SLC25A2, SLC25A20, SLC25A21, SLC25A22, SLC25A23, SLC25A24, SLC25A25, SLC25A26, SLC25A27, SLC25A28, SLC25A29, SLC25A3
41. SLC25A30, SLC25A31, SLC25A32, SLC25A33, SLC25A34, SLC25A35, SLC25A36, SLC25A37, SLC25A38, SLC25A39, SLC25A4, SLC25A40, SLC25A41, SLC25A42, SLC25A43, SLC25A44, SLC25A45, SLC25A46, SLC25A47, SLC25A48, SLC25A5, SLC25A51, SLC25A52, SLC25A53, SLC25A6, SLC26A1, SLC26A10P, SLC26A11, SLC26A2, SLC26A3, SLC26A4, SLC26A5, SLC26A6, SLC26A7, SLC26A8, SLC26A9, SLC27A1, SLC27A2, SLC27A3, SLC27A4, SLC27A5, SLC27A6, SLC28A1, SLC28A2, SLC28A3, SLC29A1, SLC29A2, SLC29A3, SLC29A4, SLC2A1
42. SLC2A10, SLC2A11, SLC2A12, SLC2A13, SLC2A14, SLC2A2, SLC2A3, SLC2A4, SLC2A4RG, SLC2A5, SLC2A6, SLC2A7, SLC2A8, SLC2A9, SLC30A1, SLC30A10, SLC30A2, SLC30A3, SLC30A4, SLC30A5, SLC30A6, SLC30A7, SLC30A8, SLC30A9, SLC31A1, SLC31A2, SLC32A1, SLC33A1, SLC34A1, SLC34A2, SLC34A3, SLC35A1, SLC35A2, SLC35A3, SLC35A4, SLC35A5, SLC35B1, SLC35B2, SLC35B3, SLC35B4, SLC35C1, SLC35C2, SLC35D1, SLC35D2, SLC35D3, SLC35E1, SLC35E2A, SLC35E2B, SLC35E3, SLC35E4
43. SLC35F1, SLC35F2, SLC35F3, SLC35F4, SLC35F5, SLC35F6, SLC35G1, SLC35G2, SLC35G3, SLC35G4, SLC35G5, SLC35G6, SLC36A1, SLC36A2, SLC36A3, SLC36A4, SLC37A1, SLC37A2, SLC37A3, SLC37A4, SLC38A1, SLC38A10, SLC38A11, SLC38A2, SLC38A3, SLC38A4, SLC38A5, SLC38A6, SLC38A7, SLC38A8, SLC38A9, SLC39A1, SLC39A10, SLC39A11, SLC39A12, SLC39A13, SLC39A14, SLC39A2, SLC39A3, SLC39A4, SLC39A5, SLC39A6, SLC39A7, SLC39A8, SLC39A9, SLC3A1, SLC3A2, SLC40A1, SLC41A1, SLC41A2
44. SLC41A3, SLC43A1, SLC43A2, SLC43A3, SLC44A1, SLC44A2, SLC44A3, SLC44A4, SLC44A5, SLC45A1, SLC45A2, SLC45A3, SLC45A4, SLC46A1, SLC46A2, SLC46A3, SLC47A1, SLC47A2, SLC48A1, SLC49A3, SLC49A4, SLC4A1, SLC4A10, SLC4A11, SLC4A1AP, SLC4A2, SLC4A3, SLC4A4, SLC4A5, SLC4A7, SLC4A8, SLC4A9, SLC50A1, SLC51A, SLC51B, SLC52A1, SLC52A2, SLC52A3, SLC5A1, SLC5A10, SLC5A11, SLC5A12, SLC5A2, SLC5A3, SLC5A4, SLC5A5, SLC5A6, SLC5A7, SLC5A8, SLC5A9
45. SLC66A1, SLC66A1LP, SLC66A2, SLC66A3, SLC67A1, SLC67A1-AS, SLC6A1, SLC6A11, SLC6A12, SLC6A13, SLC6A14, SLC6A15, SLC6A16, SLC6A17, SLC6A18, SLC6A19, SLC6A2, SLC6A20, SLC6A3, SLC6A4, SLC6A5, SLC6A6, SLC6A7, SLC6A8, SLC6A9, SLC7A1, SLC7A10, SLC7A11, SLC7A13, SLC7A14, SLC7A2, SLC7A3, SLC7A4, SLC7A5, SLC7A5P1, SLC7A5P2, SLC7A6, SLC7A6OS, SLC7A7, SLC7A8, SLC7A9, SLC8A1, SLC8A2, SLC8A3, SLC8B1, SLC9A1, SLC9A2, SLC9A3, SLC9A4, SLC9A5
46. SLC9A6, SLC9A7, SLC9A8, SLC9A9, SLC9B1, SLC9B1P1, SLC9B2, SLC9C1, SLC9C2, SLCO1A2, SLCO1B1, SLCO1B3, SLCO1B3-SLCO1B7, SLCO1B7, SLCO1C1, SLCO2A1, SLCO2B1, SLCO3A1, SLCO4A1, SLCO4C1, SLCO5A1, SLCO6A1, SLF1, SLF2, SLFN11, SLFN12, SLFN12L, SLFN13, SLFN14, SLFN5, SLFNL1, SLIRP, SLIRP-OT1, SLIT1, SLIT2, SLIT3, SLITRK1, SLITRK2, SLITRK3, SLITRK4, SLITRK5, SLITRK6, SLK, SLMAP, SLN, SLPI, SLTM, SLU7, SLURP1, SLURP2
47. SLX1B, SLX4, SLX4IP, SLX9, SMAD1, SMAD2, SMAD3, SMAD4, SMAD5, SMAD5-AS1, SMAD6, SMAD7, SMAD9, SMAGP, SMAP, SMAP1, SMAP2, SMARCA1, SMARCA2, SMARCA4, SMARCA5, SMARCAD1, SMARCAL1, SMARCB1, SMARCC1, SMARCC2, SMARCD1, SMARCD2, SMARCD3, SMARCE1, SMC1A, SMC1B, SMC2, SMC3, SMC4, SMC5, SMC6, SMCHD1, SMCO1, SMCO2, SMCO3, SMCO4, SMCP, SMCR5, SMCR8, SMDT1, SMG1, SMG5, SMG6, SMG7
48. SMG8, SMG9, SMIM1, SMIM10, SMIM10L1, SMIM10L2A, SMIM10L2B, SMIM10L3, SMIM11, SMIM12, SMIM13, SMIM14, SMIM15, SMIM17, SMIM18, SMIM19, SMIM2, SMIM20, SMIM21, SMIM22, SMIM23, SMIM24, SMIM26, SMIM27, SMIM28, SMIM29, SMIM3, SMIM30, SMIM31, SMIM32, SMIM33, SMIM34, SMIM35, SMIM36, SMIM38, SMIM39, SMIM40, SMIM41, SMIM42, SMIM43, SMIM44, SMIM45, SMIM46, SMIM47, SMIM5, SMIM7, SMIM8, SMIM9, SMKR1, SMLR1
49. SMN1, SMNDC1, SMO, SMOC1, SMOC2, SMOX, SMPD1, SMPD2, SMPD3, SMPD4, SMPDL3A, SMPDL3B, SMPX, SMR3A, SMR3B, SMS, SMTN, SMTNL1, SMTNL2, SMU1, SMUG1, SMURF1, SMURF2, SMYD1, SMYD2, SMYD3, SMYD4, SMYD5, SNAI1, SNAI2, SNAI3, SNAP23, SNAP25, SNAP29, SNAP47, SNAP91, SNAPC1, SNAPC2, SNAPC3, SNAPC4, SNAPC5, SNAPIN, SNCA, SNCAIP, SNCB, SNCG, SND1, SND1-IT1, SNED1, SNF8
50. SNHG12, SNHG28, SNIP1, SNN, SNORC, SNPH, SNRK, SNRNP200, SNRNP25, SNRNP27, SNRNP35, SNRNP40, SNRNP48, SNRNP70, SNRPA, SNRPA1, SNRPB, SNRPB2, SNRPC, SNRPD1, SNRPD2, SNRPD3, SNRPE, SNRPF, SNRPG, SNRPGP15, SNRPN, SNTA1, SNTB1, SNTB2, SNTG1, SNTG2, SNTN, SNU13, SNUPN, SNURF, SNURFL, SNW1, SNX1, SNX10, SNX11, SNX12, SNX13, SNX14, SNX15, SNX16, SNX17, SNX18, SNX19, SNX2
51. SNX20, SNX21, SNX22, SNX24, SNX25, SNX27, SNX29, SNX29P2, SNX3, SNX30, SNX31, SNX32, SNX33, SNX4, SNX5, SNX6, SNX7, SNX8, SNX9, SOAT1, SOAT2, SOBP, SOCS1, SOCS2, SOCS3, SOCS4, SOCS5, SOCS6, SOCS7, SOD1, SOD2, SOD3, SOHLH1, SOHLH2, SON, SORBS1, SORBS2, SORBS3, SORCS1, SORCS2, SORCS3, SORD, SORL1, SORT1, SOS1, SOS2, SOST, SOSTDC1, SOWAHA, SOWAHB
52. SOWAHC, SOWAHD, SOX1, SOX10, SOX11, SOX12, SOX13, SOX14, SOX15, SOX17, SOX18, SOX2, SOX21, SOX3, SOX30, SOX4, SOX5, SOX6, SOX7, SOX8, SOX9, SP1, SP100, SP110, SP140, SP140L, SP2, SP3, SP4, SP5, SP6, SP7, SP8, SP9, SPA17, SPAAR, SPACA1, SPACA3, SPACA4, SPACA5B, SPACA6, SPACA7, SPACA9, SPACDR, SPADH, SPAG1, SPAG11A, SPAG11B, SPAG16, SPAG17
53. SPAG4, SPAG5, SPAG6, SPAG7, SPAG8, SPAG9, SPAM1, SPANXA1, SPANXA2-OT1, SPANXB1, SPANXC, SPANXD, SPANXN1, SPANXN2, SPANXN3, SPANXN4, SPANXN5, SPARC, SPARCL1, SPART, SPART-AS1, SPAST, SPATA1, SPATA12, SPATA13, SPATA16, SPATA17, SPATA18, SPATA19, SPATA2, SPATA20, SPATA21, SPATA22, SPATA24, SPATA25, SPATA2L, SPATA3, SPATA31A1, SPATA31A3, SPATA31A5, SPATA31A6, SPATA31A7, SPATA31C1, SPATA31C2, SPATA31D1, SPATA31D3, SPATA31D4, SPATA31E1, SPATA31F1, SPATA31F2P
54. SPATA31F3, SPATA31G1, SPATA31H1, SPATA31J1, SPATA32, SPATA33, SPATA4, SPATA45, SPATA46, SPATA6, SPATA6L, SPATA7, SPATA8, SPATA9, SPATC1, SPATC1L, SPATS1, SPATS2, SPATS2L, SPC24, SPC25, SPCS1, SPCS2, SPCS3, SPDEF, SPDL1, SPDYA, SPDYC, SPDYE1, SPDYE10, SPDYE11, SPDYE12, SPDYE13, SPDYE14, SPDYE15, SPDYE16, SPDYE17, SPDYE18, SPDYE2, SPDYE21, SPDYE2B, SPDYE3, SPDYE4, SPDYE5, SPDYE6, SPDYE7P, SPDYE8, SPDYE9, SPECC1, SPECC1L
55. SPEF1, SPEF2, SPEG, SPEGNB, SPEM1, SPEM2, SPEM3, SPEN, SPESP1, SPG11, SPG21, SPG7, SPHK1, SPHK2, SPHKAP, SPI1, SPIB, SPIC, SPICE1, SPIDR, SPIN1, SPIN2A, SPIN2B, SPIN3, SPIN4, SPINDOC, SPINK1, SPINK13, SPINK14, SPINK2, SPINK4, SPINK5, SPINK6, SPINK7, SPINK8, SPINK9, SPINT1, SPINT2, SPINT3, SPINT4, SPIRE1, SPIRE2, SPMAP1, SPMAP2, SPMAP2L, SPMIP1, SPMIP10, SPMIP11, SPMIP2, SPMIP3
56. SPMIP4, SPMIP5, SPMIP6, SPMIP7, SPMIP8, SPMIP9, SPN, SPNS1, SPNS2, SPNS3, SPO11, SPO16, SPOCD1, SPOCK1, SPOCK2, SPOCK3, SPON1, SPON2, SPOP, SPOPL, SPOUT1, SPP1, SPP2, SPPL2A, SPPL2B, SPPL2C, SPPL3, SPR, SPRED1, SPRED2, SPRED3, SPRING1, SPRN, SPRR1A, SPRR1B, SPRR2A, SPRR2B, SPRR2D, SPRR2E, SPRR2F, SPRR2G, SPRR3, SPRR4, SPRR5, SPRTN, SPRY1, SPRY2, SPRY3, SPRY4, SPRYD3
57. SPRYD4, SPRYD7, SPSB1, SPSB2, SPSB3, SPSB4, SPTA1, SPTAN1, SPTB, SPTBN1, SPTBN2, SPTBN4, SPTBN5, SPTLC1, SPTLC2, SPTLC3, SPTSSA, SPTSSB, SPTY2D1, SPX, SPZ1, SQLE, SQOR, SQSTM1, SRA1, SRARP, SRBD1, SRC, SRCAP, SRCIN1, SRD5A1, SRD5A2, SRD5A3, SREBF1, SREBF2, SREK1, SREK1IP1, SRF, SRFBP1, SRGAP1, SRGAP2, SRGAP2B, SRGAP2C, SRGAP3, SRGN, SRI, SRL, SRM, SRMS, SRP14
58. SRP19, SRP54, SRP68, SRP72, SRP9, SRPK1, SRPK2, SRPK3, SRPRA, SRPRB, SRPX, SRPX2, SRR, SRRD, SRRM1, SRRM2, SRRM3, SRRM4, SRRM5, SRRT, SRSF1, SRSF10, SRSF11, SRSF12, SRSF2, SRSF3, SRSF4, SRSF5, SRSF6, SRSF7, SRSF8, SRSF9, SRSP, SRXN1, SRY, SS18, SS18L1, SS18L2, SSB, SSBP1, SSBP2, SSBP3, SSBP3-AS1, SSBP4, SSC4D, SSC5D, SSH1, SSH2, SSH3, SSMEM1
59. SSNA1, SSPN, SSPOP, SSR1, SSR2, SSR3, SSR4, SSRP1, SST, SSTR1, SSTR2, SSTR3, SSTR4, SSTR5, SSU72, SSU72L1, SSU72L2, SSU72L3, SSU72L4, SSU72L5, SSU72L6, SSUH2, SSX1, SSX2, SSX2IP, SSX3, SSX4, SSX5, SSX6P, SSX7, SSX8P, SSX9P, ST13, ST13P4, ST13P5, ST14, ST18, ST20, ST20-AS1, ST3GAL1, ST3GAL2, ST3GAL3, ST3GAL4, ST3GAL5, ST3GAL6, ST6GAL1, ST6GAL2, ST6GALNAC1, ST6GALNAC2, ST6GALNAC3
60. ST6GALNAC4, ST6GALNAC5, ST6GALNAC6, ST7, ST7L, ST8SIA1, ST8SIA2, ST8SIA3, ST8SIA4, ST8SIA5, ST8SIA6, STAB1, STAB2, STAC, STAC2, STAC3, STAG1, STAG2, STAG3, STAG3L1, STAG3L2, STAG3L3, STAG3L4, STAM, STAM2, STAMBP, STAMBPL1, STAP1, STAP2, STAR, STARD10, STARD13, STARD3, STARD3NL, STARD4, STARD5, STARD6, STARD7, STARD8, STARD9, STAT1, STAT2, STAT3, STAT4, STAT5A, STAT5B, STAT6, STATH, STAU1, STAU2
61. STBD1, STC1, STC2, STEAP1, STEAP1B, STEAP2, STEAP3, STEAP4, STEEP1, STH, STIL, STIM1, STIM2, STIMATE, STING1, STIP1, STK10, STK11, STK11IP, STK16, STK17A, STK17B, STK24, STK25, STK26, STK3, STK31, STK32A, STK32B, STK32C, STK33, STK35, STK36, STK38, STK38L, STK39, STK4, STK40, STKLD1, STMN1, STMN2, STMN3, STMN4, STMND1, STMP1, STN1, STOM, STOML1, STOML2, STOML3
62. STON1, STON2, STOX1, STOX2, STPG1, STPG2, STPG3, STPG4, STRA6, STRA8, STRADA, STRADB, STRAP, STRBP, STRC, STRCP1, STRIP1, STRIP2, STRIT1, STRN, STRN3, STRN4, STS, STT3A, STT3B, STUB1, STUM, STX10, STX11, STX12, STX16, STX17, STX18, STX19, STX1A, STX1B, STX2, STX3, STX4, STX5, STX6, STX7, STX8, STXBP1, STXBP2, STXBP3, STXBP4, STXBP5, STXBP5L, STXBP6
63. STYK1, STYX, STYXL1, STYXL2, SUB1, SUCLA2, SUCLG1, SUCLG2, SUCNR1, SUCO, SUDS3, SUFU, SUGCT, SUGP1, SUGP2, SUGT1, SULF1, SULF2, SULT1A1, SULT1A2, SULT1A3, SULT1A4, SULT1B1, SULT1C2, SULT1C3, SULT1C4, SULT1E1, SULT2A1, SULT2B1, SULT4A1, SULT6B1, SUMF1, SUMF2, SUMO1, SUMO1P1, SUMO2, SUMO3, SUMO4, SUN1, SUN2, SUN3, SUN5, SUOX, SUPT16H, SUPT20H, SUPT20HL1, SUPT20HL2, SUPT3H, SUPT4H1, SUPT5H
64. SUPT6H, SUPT7L, SUPV3L1, SURF1, SURF2, SURF4, SURF6, SUSD1, SUSD2, SUSD3, SUSD4, SUSD5, SUSD6, SUV39H1, SUV39H2, SUZ12, SV2A, SV2B, SV2C, SVBP, SVEP1, SVIL, SVIP, SVOP, SVOPL, SWAP70, SWI5, SWSAP1, SWT1, SYAP1, SYBU, SYCE1, SYCE1L, SYCE2, SYCE3, SYCN, SYCP1, SYCP2, SYCP2L, SYCP3, SYDE1, SYDE2, SYF2, SYK, SYMPK, SYN1, SYN2, SYN3, SYNC, SYNCRIP
65. SYNDIG1, SYNDIG1L, SYNE1, SYNE2, SYNE3, SYNE4, SYNGAP1, SYNGR1, SYNGR2, SYNGR3, SYNGR4, SYNJ1, SYNJ2, SYNJ2BP, SYNM, SYNPO, SYNPO2, SYNPO2L, SYNPR, SYNRG, SYP, SYPL1, SYPL2, SYS1, SYT1, SYT10, SYT11, SYT12, SYT13, SYT14, SYT14P1, SYT15, SYT15B, SYT16, SYT17, SYT2, SYT3, SYT4, SYT5, SYT6, SYT7, SYT8, SYT9, SYTL1, SYTL2, SYTL3, SYTL4, SYTL5, SYVN1, SZRD1
66. SZT2, TAAR1, TAAR2, TAAR3P, TAAR5, TAAR6, TAAR8, TAAR9, TAB1, TAB2, TAB3, TAC1, TAC3, TAC4, TACC1, TACC2, TACC3, TACO1, TACR1, TACR2, TACR3, TACSTD2, TADA1, TADA2A, TADA2B, TADA3, TAF1, TAF10, TAF11, TAF11L10, TAF11L11, TAF11L12, TAF11L13, TAF11L14, TAF11L2, TAF11L3, TAF11L4, TAF11L5, TAF11L6, TAF11L7, TAF11L8, TAF11L9, TAF12, TAF13, TAF15, TAF1A, TAF1B, TAF1C, TAF1D, TAF1L
67. TAF2, TAF3, TAF4, TAF4B, TAF5, TAF5L, TAF6, TAF6L, TAF7, TAF7L, TAF8, TAF9, TAF9B, TAFA1, TAFA2, TAFA3, TAFA4, TAFA5, TAFAZZIN, TAGAP, TAGLN, TAGLN2, TAGLN3, TAL1, TAL2, TALDO1, TAMALIN, TAMM41, TANC1, TANC2, TANGO2, TANGO6, TANK, TAOK1, TAOK2, TAOK3, TAP1, TAP2, TAPBP, TAPBPL, TAPT1, TARBP1, TARBP2, TARDBP, TARM1, TARS1, TARS2, TARS3, TAS1R1, TAS1R2

Category: Reference proteome (part 5 of 6)